# RPS9
Organism: Homo sapiens
Identifier: P46781
Protein name: Small ribosomal subunit protein uS4

Regulation collected from pathway and interaction resources:
1. MAP3K1 (Mitogen-activated protein kinase kinase kinase 1) acts on RPS9 [PhosphoPoint, SPIKE; PMID 14743216, 17145710]
2. MAP3K14 (Mitogen-activated protein kinase kinase kinase 14) acts on RPS9 [PhosphoPoint, SPIKE; PMID 14743216, 17145710]
3. Signalling regulators without a cited paper, each activates RPS9: EIF1, EIF1AX, EIF2S2, EIF5, EIF5B, EIF6, RPS6KB1 [Wang]
4. MYC (Myc proto-oncogene protein) induces transcription of RPS9 [TFactS; PMID 11085504]
5. Binding partners, no direction known: RPS15A [HINT, Wang; PMID 23636399, 25901680, 25957688, 26155016, 27665925, 28723557, 28732596, 29143818, 29401259, 29875412, 31080011, 31160784, 32268098, 32680882, 32687489, 32744497, 32883864, 32908316, 32995777, 33009412, 33208940, 33289941, 33908345, 35489072, 35732735, 36259929, 36321656, 36951107, 37020024, 37733586, 37802027, 37992713, 38227611, 38287194, 38641729]; RPS2 [HINT, Wang; PMID 23636399, 25901680, 25957688, 26155016, 27665925, 28723557, 28732596, 29143818, 29875412, 31080011, 31160784, 32268098, 32680882, 32687489, 32744497, 32883864, 32908316, 32995777, 33009412, 33208940, 33289941, 33908345, 33961781, 35489072, 35732735, 36259929, 36321656, 36951107, 37020024, 37733586, 37802027, 37992713, 38227611, 38287194, 38641729]; RPS21 [HINT, Wang; PMID 25957688, 26155016, 28732596, 29143818, 29875412, 31160784, 32680882]; RPS24 [HINT, Wang; PMID 23636399, 25901680, 25957688, 26155016, 27665925, 28723557, 28732596, 29143818, 29401259, 29875412, 31080011, 31160784, 32268098, 32680882, 32687489, 32744497, 32883864, 32908316, 32995777, 33009412, 33208940, 33289941, 33908345, 33961781, 34516797, 35489072, 35732735, 36259929, 36321656, 36951107, 37020024, 37733586, 37802027, 37992713, 38227611, 38287194, 38641729]; RPS4X [HINT, Wang; PMID 23636399, 25901680, 26155016, 27665925, 28723557, 28732596, 29143818, 29401259, 29875412, 31080011, 31160784, 32268098, 32680882, 32687489, 32744497, 32883864, 32908316, 32995777, 33009412, 33208940, 33289941, 33908345, 34516797, 35489072, 35732735, 36259929, 36321656, 36951107, 37020024, 37733586, 37802027, 37992713, 38227611, 38287194, 38641729, 6188845]; RPS4Y1 [HINT, Wang; PMID 25957688, 31160784]; STAT3 [InnateDB, Lit-BM-17; PMID 21988832]; UBB [InnateDB, Wang; PMID 24816145]

Intercellular roles and location: ecm, intracellular